Reaction: 1,2-Diacyl-sn-glycerol(20:5(5Z,8Z,11Z,14Z,17Z)/16:0) + ATP = 1-5,8,11,14,17-eicosapentaenoyl-2-hexadecanoyl-sn-glycerol-3-phosphate + ADP
Not balanced or not checked.
Compounds:
- 1,2-Diacyl-sn-glycerol(20:5(5Z,8Z,11Z,14Z,17Z)/16:0) (MNXM1091563; biggM:12dgr205n3160)
- ATP (MNXM3; chebi:30616), C10H12N5O13P3, charge -4, SMILES NC1=NC=NC2=C1N=CN2[C@@H]1O[C@H](COP(=O)([O-])OP(=O)([O-])OP(=O)([O-])[O-])[C@@H](O)[C@H]1O
- 1-5,8,11,14,17-eicosapentaenoyl-2-hexadecanoyl-sn-glycerol-3-phosphate (MNXM1093573; biggM:pa205n3160)
- ADP (MNXM40333; chebi:456216), C10H12N5O10P2, charge -3, SMILES NC1=NC=NC2=C1N=CN2[C@@H]1O[C@H](COP(=O)([O-])OP(=O)([O-])[O-])[C@@H](O)[C@H]1O

The same reaction in each source database:
- BiGG: ADP C10H12N5O10P2 + H+ + 1-5,8,11,14,17-eicosapentaenoyl-2-hexadecanoyl-sn-glycerol-3-phosphate = ATP C10H12N5O13P3 + 1,2-Diacyl-sn-glycerol(20:5(5Z,8Z,11Z,14Z,17Z)/16:0)

Names: Diacylglycerol kinase(20:5(5Z,8Z,11Z,14Z,17Z)/16:0)

Source identifiers: BiGG DAGK_EPA_PALM_c
MetaNetX MNXR155599
